Proposed interactions among H2S, VEGF, and HIF-1
Role of Hydrogen Sulfide and Hypoxia in Hepatic Angiogenesis of Portal Hypertension. Huaxiang Yang, et al. J Clin Transl Hepatol. 2023 Jun 28;11(3):675-681. PMC10037502, F2

The binding of VEGF to VEGFR2 may activate CSE through a calcium-dependent pathway, which in turn promotes endogenous H2S production. Nucleophilic attack by H2S on the disulfide bond between Cys 1045-1024 leads to reduction of the disulfide bond and enhances VEGFR2 tyrosine kinase activity. CBS-derived and CSE-derived H2S enhances the stability and transcriptional activity of Sp1, which further promotes the transcription of VEGFR2. H2S results in increased HIF-1α levels, DNA binding, and transcriptional activity. VEGFR2, vascular endothelial growth factor receptor 2; VEGF, vascular endothelial growth factor; CSE, cystathionine-γ lyase; CBS, cystathionine-β synthase; HIF, hypoxia-inducible factor; HRE, hypoxia response element; Sp1, specificity protein 1; H2S, hydrogen sulfide.
